Reaction: GTP (MNXM1103553) = 7,8-Dihydroneopterin 3'-triphosphate (MNXM1369356) + formate (MNXM39)
Not balanced or not checked.

The same reaction in each source database:
- ModelSEED: GTP = Formate + 7,8-Dihydroneopterin 3'-triphosphate

Names: GTP-CYCLOHYDRO-I-RXN; reac_401

Source identifiers: ModelSEED rxn30690
MetaNetX MNXR179348
